ZAP70 (Homo sapiens): relations recorded in NCI Pathway Interaction Database
Pathway Commons derived these pairs by rule from the database's reactions. Any PMIDs belong to those reactions, and may not test the pair.

ZAP70 catalyses a step that follows the step catalysed by AGT [PMID 1883394, 8125934, 9846481, 10677043, 11287959, 11355880 and 11 more]; PIP5K1A [PMID 1708307, 8125934, 8316840, 8632828, 8903320, 9115251 and 15 more]; PIP5K1B [PMID 1708307, 8125934, 8316840, 8632828, 8903320, 9115251 and 20 more]; PIP5K1C [PMID 1708307, 8125934, 8316840, 8632828, 8903320, 9115251 and 20 more]; PTP4A3 [PMID 1883394, 8125934, 9846481, 10677043, 11287959, 11355880 and 11 more].